HTR1B (Homo sapiens): relations recorded in Comparative Toxicogenomics Database
Pathway Commons computed the links between genes from records about chemicals. Many just mean that two genes share a chemical or a treatment in the cited papers.

HTR1B catalyses a step that precedes the step catalysed by CGA [PMID 11134654, 23071612]; CGB3 [PMID 11134654, 19541795]; CGB5 [PMID 11134654, 19541795]; CGB8 [PMID 11134654, 19541795]; LHB [PMID 11134654, 23071612].
HTR1B changes the state of ARRB2 [PMID 11134654, 25191754]; CARM1 [PMID 11134654, 20360387]; DISC1 [PMID 11134654, 16293762]; ESR1 [PMID 11134654, 20360387]; GLP1R [PMID 11134654, 25191754]; GRK2 [PMID 11134654, 25191754]; HRH2 [PMID 11134654]; INHBA [PMID 11134654, 20074812]; PDE4B [PMID 11134654, 16293762]; PRL [PMID 11134654, 20074812]; PTK2 [PMID 11134654, 12826277]; RAP1B [PMID 11134654, 21693435]; TFF1 [PMID 11134654, 20360387].
HTR1B controls production of 3',5'-cyclic AMP [PMID 11134654].
HTR1B has its state changed by CAT [PMID 11435997, 20204739, 30102254]; HTR1D [PMID 17203304, 20204739, 30102254]; ITGB3 [PMID 16724005, 17203304, 20204739, 30102254]; MAOA [PMID 18405062, 20204739, 30102254]; PARP1 [PMID 20204739, 21990073, 30102254]; SLC6A4 [PMID 17203304, 20204739, 30102254]; TPH1 [PMID 17203304, 18405062, 20204739, 30102254].
HTR1B is affected by 3-[4-(3-chlorophenyl)piperazin-1-yl]-1,1-diphenylpropan-2-ol; 5-aza-2'-deoxycytidine [PMID 27901495]; N(alpha)-methyl-L-tryptophan [PMID 31054353]; Resveratrol [PMID 23557933]; S-(1,2-dichlorovinyl)-L-cysteine [PMID 35811015]; benzo[a]pyrene [PMID 27901495]; endocannabinoid [PMID 30102254]; lipopolysaccharide [PMID 35811015]; naratriptan; paracetamol [PMID 22230336]; serotonin; sunitinib [PMID 31533062]; triclosan [PMID 30510588]; vortioxetine.